Pathway figure: Cellular and metabolic functions for autophagy in cancer cells
Paper: Cellular and metabolic functions for autophagy in cancer cells. Candia M. Kenific, et al. Trends Cell Biol. ;25(1):37-45. PMC4275311, F3
Automatic matches of the figure's words to Homo sapiens gene names (unchecked): TRAF6, KEAP1, MTOR

Caption: The selective autophagy cargo receptor p62/SQSTM1 functions as a positive regulator of multiple tumor promoting pathways. Because p62 accumulates with autophagy inhibition, impairment of autophagy has been correlated with increased activation of multiple pathways and with enhanced tumor cell growth. First, Atg deletion and p62 have been shown to promote NFκB activity. p62 promotes NFκB function by interaction with TRAF6. The increased expression of pro-inflammatory genes by NFκB supports tumorigenesis. Second, Atg deletion promotes Nrf2 stability and activity by increasing levels of p62, which interacts with and sequesters Keap1. Keap1 is an adaptor for the E3-ubiquitin ligase that promotes Nrf2 ubiquitination and proteosomal degradation. Nrf2-mediated expression of antioxidants promotes tumor growth. Furthermore, in response to nutrient signaling, p62 complexes with regulators of mTOR to activate mTORC1 at the lysosome and promote cell growth. The impact of p62 on mTORC1 pathway activation during autophagy inhibition has not been established. Finally, RNAi-mediated depletion of ATGs or p62 overexpression enhances ERK signaling to enable the proliferation of transformed cells. The mechanism underlying this increase in ERK activity is not understood.
